# deoxyribose-phosphate aldolase (Deoxyribose-phosphate aldolase, deoC, UniProt P0A6L0)

Organism: Escherichia coli K-12
EC: 4.1.2.4

## Function
Involved in catalytic activity. 2-deoxy-D-ribose 5-phosphate = D- glyceraldehyde 3-phosphate + acetaldehyde.

## Reactions catalysed
Deoxyribose 5-phosphate => Acetaldehyde + D-Glyceraldehyde 3-phosphate